MNXR181561: alcohol dehydrogenase [NAD(P)+]

Reaction: NADH + H(+) + isopimara-7,15-dienal = abieta-7,13-dien-18-ol + NAD(+)
Mass and charge balanced.
EC numbers: 1.1.1.71 (alcohol dehydrogenase [NAD(P)(+)])

The same reaction in each source database:
- ModelSEED rxn36235 (alcohol dehydrogenase [NAD(P)+]; ALCOHOL-DEHYDROGENASE-NADP+-RXN.c.metaexp.CPD-8691_CPD-8728_NAD_NADH; alcohol dehydrogenase [NAD(P)]; alcohol:NAD(P)+ oxidoreductase; aldehyde reductase (NADPH/NADH); retinal reductase): NAD + Abietol = NADH + H+ + Isopimaradienal
